# beta-glucan degradation locus of Bifidobacterium breve (PUL0578)

Experimentally studied polysaccharide utilization locus (dbCAN-PUL).
Substrate: beta-glucan
Direction: degradation
Organism: Bifidobacterium breve
Genome: CP000303.1, 153080-159234
Loci: Bbr_0105-Bbr_0109
Evidence: qRT-PCR, enzyme activity assay, electrophoretic mobility shift assay
PMID: 21216899
CAZyme families: GH1
Paper: Cellodextrin utilization by bifidobacterium breve UCC2003. 21216899, Appl Environ Microbiol. 2011 Mar;77(5):1681-90. doi: 10.1128/AEM.01786-10. Epub 2011 Jan 7.

Cellodextrins, the incomplete hydrolysis products from insoluble cellulose, are accessible as a carbon source to certain members of the human gut microbiota, such as Bifidobacterium breve UCC2003. Transcription of the cldEFGC gene cluster of B. breve UCC2003 was shown to be induced upon growth on cellodextrins, implicating this cluster in the metabolism of these sugars. Phenotypic analysis of a B. breve UCC2003::cldE insertion mutant confirmed that the cld gene cluster is exclusively required for cellodextrin utilization by this commensal. Moreover, our results suggest that transcription of the cld cluster is controlled by a LacI-type regulator encoded by cldR, located immediately upstream of cldE. Gel mobility shift assays using purified CldR(His) (produced by the incorporation of a His(12)-encoding sequence into the 3' end of the cldC gene) indicate that the cldEFGC promoter is subject to negative control by CldR(His), which binds to two inverted repeats. Analysis by high-performance anion-exchange chromatography with pulsed amperometric detection (HPAEC-PAD) of medium samples obtained during growth of B. breve UCC2003 on a mixture of cellodextrins revealed its ability to utilize cellobiose, cellotriose, cellotetraose, and cellopentaose, with cellotriose apparently representing the preferred substrate. The cldC gene of the cld operon of B. breve UCC2003 is, to the best of our knowledge, the first described bifidobacterial beta-glucosidase exhibiting hydrolytic activity toward various cellodextrins.

Genes in order:

Bbr_0105 (cldR), 1-1005 (+): transcription factor, LacI,DBD-SUPERFAMILY + 0036955
Bbr_0106 (cldE), 1186-2493 (+): transporter, TC 3.A.1.1.23
Bbr_0107 (cldF), 2572-3693 (+): transporter, TC 3.A.1.1.23
Bbr_0108 (cldG), 3701-4648 (+): transporter, TC 3.A.1.1.23
Bbr_0109 (cldC), 4755-6155 (+): CAZyme, GH1